Caption: Diagram to show how the entropic output from serpentinization fuels an emergent metabolic engine within the concomitantly precipitated alkaline hydrothermal mound with methane and hydrogen, augmented by pyrophosphate condensation driven by the ambient proton motive force. The natural titration of the alkaline hydrothermal solution with the acidulous ocean leads to precipitation of chemical garden-like compartments. A secondary acidulous ocean current bearing the oxidants is convectively driven by heat emanating from the mound and also pulled upward by entrainment in a manner comparable to a carburettor so that the reductants—delivered at a similar rate to the oxidants—are partially oxidized to organic intermediates [,,]. Reactions are catalysed by the (dislocated) surfaces of transition metal sulfides or in the interlayers of green rust acting here as a di-iron methane monooxygenase [,]. The specific model engines argued here to have driven the first metabolic pathway are (i) electron bifurcation on Mo-sulfides reduced by H2 in a two-electron reaction but ejecting these electrons in a gated manner towards a high potential acceptor (such as nitrate or nitrite) and a low potential iron–nickel–sulfur-containing mineral such as violarite [,,]. This low potential mineral is considered to achieve reduction of CO2 to CO in a reaction reminiscent of that at the catalytic metal cluster of CO-dehydrogenase (CODH); (ii) positive redox feedback loop in the reaction sequence from CH4 through CH3OH to CH2O. CH4 activation towards integration of an oxygen atom (resulting from NO produced by engine 1) requires reducing equivalents which are provided by the (lower midpoint potential) subsequent oxidation step of CH3OH to CH2O; (iii) condensation of the two C1-moieties issued from the high and low potential branches (i) and (ii) into acetate or an acetyl moiety on greigite [,]; (iv) a pyrophosphatase engine comprising green rust interlayers where water activity is close to zero, opens at the oxidized exterior through positive charge repulsion as the ferrous iron is oxidized () [,], allowing protons access to the interior which pull orthophosphates by charge attraction (2×HPO42− or Pi2−) into the subnanometric compartments. Clamped by the ferric iron atoms bordering the walls of the interlayers, neighbouring orthophosphates condense to the pyrophosphate (which has an overall lower charge as HP2O73− or PPi3−) on interaction with protons. The flux of the remaining protons drives the pyrophosphates towards the rear exit of the green rust nanocrysts where they phosphorylate organic intermediates produced by engine 1.
Paper: The inevitable journey to being. Michael J. Russell, et al. Philos Trans R Soc Lond B Biol Sci. 2013 Jul 19;368(1622):20120254. PMC3685457, F4
Pathway figure: The inevitable journey to being
